RHEA:28342: XTP/dITP diphosphatase (part 1 of 2)

Enzyme classification: EC 3.6.1.66, XTP/dITP diphosphatase; EC 3.6.1.9, nucleotide diphosphatase
Equation: dITP + H2O = dIMP + diphosphate + H(+)
Left side:
- dITP [dITP(4−)]: CHEBI:61382; formula C10H11N4O13P3, charge -4; SMILES O=c1[nH]cnc2c1ncn2[C@H]1C[C@H](O)[C@@H](COP(=O)([O-])OP(=O)([O-])OP(=O)([O-])[O-])O1
- H2O [water]: CHEBI:15377; formula H2O, charge 0; SMILES O
Right side:
- dIMP [2'-deoxyinosine 5'-phosphate(2−)]: CHEBI:61194; formula C10H11N4O7P, charge -2; SMILES O=c1[nH]cnc2c1ncn2[C@H]1C[C@H](O)[C@@H](COP(=O)([O-])[O-])O1
- diphosphate [diphosphate(3−)]: CHEBI:33019; formula HO7P2, charge -3; SMILES O=P([O-])([O-])OP(=O)([O-])O
- H(+) [hydron]: CHEBI:15378; formula H, charge 1; SMILES [H+]
Reaction SMILES (left to right): O=C1NC=NC2=C1N=CN2[C@H]1C[C@H](O)[C@@H](COP(=O)([O-])OP(=O)([O-])OP(=O)([O-])[O-])O1.[H]O[H]>>O=C1NC=NC2=C1N=CN2[C@H]1C[C@H](O)[C@@H](COP(=O)([O-])[O-])O1.O=P([O-])([O-])OP(=O)([O-])O.[H+]
Status: approved, chemically balanced.
Gene Ontology function: GO:0035870 dITP diphosphatase activity
Cross-references: Reactome R-HSA-2509838.7; EcoCyc RXN0-1602; MetaCyc RXN0-1602; KEGG R03531
Specific form of: a 2'-deoxyribonucleoside 5'-triphosphate + H2O = a 2'-deoxyribonucleoside 5'-phosphate + diphosphate + H(+) (RHEA:44644)

Enzymes curated in Swiss-Prot (316 proteins, 315 organisms):
- Archaeoglobus fulgidus (strain ATCC 49558 / DSM 4304 / JCM 9628 / NBRC 100126 / VC-16): AF_2237, dITP/XTP pyrophosphatase (O28046; experimental; PMID:11452035)
- Escherichia coli (strain K12): rdgB, dITP/XTP pyrophosphatase (P52061; experimental; PMID:12297000, PMID:17090528, PMID:17976651)
- Homo sapiens (Human): ITPA, Inosine triphosphate pyrophosphatase (Q9BY32; physiological direction left-to-right; experimental; PMID:11278832, PMID:17090528)
- Methanocaldococcus jannaschii (strain ATCC 43067 / DSM 2661 / JAL-1 / JCM 10045 / NBRC 100440) (Methanococcus jannaschii): MJ0226, dITP/XTP pyrophosphatase (Q57679; experimental; PMID:11452035)
- Mus musculus (Mouse): Itpa, Inosine triphosphate pyrophosphatase (Q9D892; physiological direction left-to-right; experimental; PMID:17090528)
- Saccharomyces cerevisiae (strain ATCC 204508 / S288c) (Baker's yeast): HAM1, Inosine triphosphate pyrophosphatase (P47119; physiological direction left-to-right; experimental; PMID:17090528)
- Acholeplasma laidlawii (strain PG-8A): ACL_0869, dITP/XTP pyrophosphatase (A9NGK2; by sequence model)
- Acidobacterium capsulatum (strain ATCC 51196 / DSM 11244 / BCRC 80197 / JCM 7670 / NBRC 15755 / NCIMB 13165 / 161): ACP_0104, dITP/XTP pyrophosphatase (C1F8I0; by sequence model)
- Acidovorax ebreus (strain TPSY) (Diaphorobacter sp. (strain TPSY)): Dtpsy_0857, dITP/XTP pyrophosphatase (B9MEJ9; by sequence model)
- Acidovorax sp. (strain JS42): Ajs_0922, dITP/XTP pyrophosphatase (A1W4I7; by sequence model)
- Acinetobacter baumannii (strain AB0057): AB57_0572, dITP/XTP pyrophosphatase (B7I4X1; by sequence model)
- Acinetobacter baumannii (strain AB307-0294): ABBFA_003065, dITP/XTP pyrophosphatase (B7H0A1; by sequence model)
- Acinetobacter baumannii (strain ACICU): ACICU_00479, dITP/XTP pyrophosphatase (B2I3B3; by sequence model)
- Acinetobacter baumannii (strain ATCC 17978 / DSM 105126 / CIP 53.77 / LMG 1025 / NCDC KC755 / 5377): A1S_0468, dITP/XTP pyrophosphatase (A3M1X9; by sequence model)
- Acinetobacter baylyi (strain ATCC 33305 / BD413 / ADP1): ACIAD0526, dITP/XTP pyrophosphatase (Q6FEQ6; by sequence model)
- Aedes aegypti (Yellowfever mosquito) (Culex aegypti): AAEL008605, Inosine triphosphate pyrophosphatase (Q16YB3; physiological direction left-to-right; by sequence model)
- Agrobacterium fabrum (strain C58 / ATCC 33970) (Agrobacterium tumefaciens (strain C58)): Atu0326, dITP/XTP pyrophosphatase (Q8UIG9; by sequence model)
- Ajellomyces capsulatus (strain G186AR / H82 / ATCC MYA-2454 / RMSCC 2432) (Darling's disease fungus) (Histoplasma capsulatum): HCBG_02177, Inosine triphosphate pyrophosphatase (C0NE84; physiological direction left-to-right; by sequence model)
- Albidiferax ferrireducens (strain ATCC BAA-621 / DSM 15236 / T118) (Rhodoferax ferrireducens): Rfer_1630, dITP/XTP pyrophosphatase (Q21XZ3; by sequence model)
- Aliarcobacter butzleri (strain RM4018) (Arcobacter butzleri): Abu_0586, dITP/XTP pyrophosphatase (A8ESC9; by sequence model)
- Anaeromyxobacter dehalogenans (strain 2CP-C): Adeh_3360, dITP/XTP pyrophosphatase (Q2IEX2; by sequence model)
- Anaeromyxobacter sp. (strain Fw109-5): Anae109_3424, dITP/XTP pyrophosphatase (A7HFW2; by sequence model)
- Anopheles gambiae (African malaria mosquito): AGAP008374, Inosine triphosphate pyrophosphatase (Q7Q4F5; physiological direction left-to-right; by sequence model)
- Aquifex aeolicus (strain VF5): aq_202, dITP/XTP pyrophosphatase (O66580; by sequence model)
- Arabidopsis thaliana (Mouse-ear cress): At4g13720, Inosine triphosphate pyrophosphatase (Q8L968; physiological direction left-to-right; by sequence model)
- Aromatoleum aromaticum (strain DSM 19018 / LMG 30748 / EbN1) (Azoarcus sp. (strain EbN1)): AZOSEA12920, dITP/XTP pyrophosphatase (Q5P5J5; by sequence model)
- Aspergillus fumigatus (strain ATCC MYA-4609 / CBS 101355 / FGSC A1100 / Af293) (Neosartorya fumigata): AFUA_5G05560, Inosine triphosphate pyrophosphatase (Q4WTN9; physiological direction left-to-right; by sequence model)
- Aspergillus nidulans (strain FGSC A4 / ATCC 38163 / CBS 112.46 / NRRL 194 / M139) (Emericella nidulans): AN8861, Inosine triphosphate pyrophosphatase (C8V9B7; physiological direction left-to-right; by sequence model)
- Aspergillus oryzae (strain ATCC 42149 / RIB 40) (Yellow koji mold): AO090010000228, Inosine triphosphate pyrophosphatase (Q2TX99; physiological direction left-to-right; by sequence model)
- Bacillus anthracis: BA_4714, dITP/XTP pyrophosphatase (Q81LB0; by sequence model)
- Bacillus cereus (strain ATCC 10987 / NRS 248): BCE_4585, dITP/XTP pyrophosphatase (Q72ZT2; by sequence model)
- Bacillus cereus (strain ATCC 14579 / DSM 31 / CCUG 7414 / JCM 2152 / NBRC 15305 / NCIMB 9373 / NCTC 2599 / NRRL B-3711): BC_4493, dITP/XTP pyrophosphatase (Q817P4; by sequence model)
- Bacillus cereus (strain ZK / E33L): BCE33L4233, dITP/XTP pyrophosphatase (Q633V5; by sequence model)
- Bacillus licheniformis (strain ATCC 14580 / DSM 13 / JCM 2505 / CCUG 7422 / NBRC 12200 / NCIMB 9375 / NCTC 10341 / NRRL NRS-1264 / Gibson 46): BLi02984, dITP/XTP pyrophosphatase (Q65GG3; by sequence model)
- Bacillus subtilis (strain 168): ysnA, dITP/XTP pyrophosphatase (P94558; by sequence model)
- Bacillus thuringiensis subsp. konkukian (strain 97-27): BT9727_4217, dITP/XTP pyrophosphatase (Q6HD43; by sequence model)
- Bacteroides fragilis (strain YCH46): BF4588, dITP/XTP pyrophosphatase (Q64MG2; by sequence model)
- Bacteroides thetaiotaomicron (strain ATCC 29148 / DSM 2079 / JCM 5827 / CCUG 10774 / NCTC 10582 / VPI-5482 / E50): BT_3128, dITP/XTP pyrophosphatase (Q8A327; by sequence model)
- Bartonella henselae (strain ATCC 49882 / DSM 28221 / CCUG 30454 / Houston 1) (Rochalimaea henselae): BH00540, dITP/XTP pyrophosphatase (Q6G565; by sequence model)
- Bartonella quintana (strain Toulouse) (Rochalimaea quintana): BQ00480, dITP/XTP pyrophosphatase (Q6G1E6; by sequence model)
- Batrachochytrium dendrobatidis (strain JAM81 / FGSC 10211) (Frog chytrid fungus): BATDEDRAFT_13412, Inosine triphosphate pyrophosphatase (F4P9L8; physiological direction left-to-right; by sequence model)
- Bdellovibrio bacteriovorus (strain ATCC 15356 / DSM 50701 / NCIMB 9529 / HD100): Bd2701, dITP/XTP pyrophosphatase (Q6MJR8; by sequence model)
- Bifidobacterium animalis subsp. lactis (strain AD011): BLA_0275, dITP/XTP pyrophosphatase (B8DVS6; by sequence model)
- Bifidobacterium longum (strain DJO10A): BLD_1030, dITP/XTP pyrophosphatase (B3DTK7; by sequence model)
- Bifidobacterium longum (strain NCC 2705): BL0285, dITP/XTP pyrophosphatase (Q8G7I1; by sequence model)
- Bifidobacterium longum subsp. infantis (strain ATCC 15697 / DSM 20088 / JCM 1222 / NCTC 11817 / S12): Blon_0412, dITP/XTP pyrophosphatase (B7GN27; by sequence model)
- Bordetella bronchiseptica (strain ATCC BAA-588 / NCTC 13252 / RB50) (Alcaligenes bronchisepticus): BB2956, dITP/XTP pyrophosphatase (Q7WI95; by sequence model)
- Bordetella parapertussis (strain 12822 / ATCC BAA-587 / NCTC 13253): BPP2990, dITP/XTP pyrophosphatase (Q7W6C6; by sequence model)
- Bordetella pertussis (strain Tohama I / ATCC BAA-589 / NCTC 13251): BP1593, dITP/XTP pyrophosphatase (Q7VXX8; by sequence model)
- Borrelia duttonii (strain Ly): BDU_248, dITP/XTP pyrophosphatase (B5RL72; by sequence model)
- Borrelia garinii subsp. bavariensis (strain ATCC BAA-2496 / DSM 23469 / PBi) (Borreliella bavariensis): BG0249, dITP/XTP pyrophosphatase (Q662B8; by sequence model)
- Borrelia recurrentis (strain A1): BRE_247, dITP/XTP pyrophosphatase (B5RR63; by sequence model)
- Borreliella afzelii (strain PKo) (Borrelia afzelii): BAPKO_0256, dITP/XTP pyrophosphatase (Q0SNR4; by sequence model)
- Borreliella burgdorferi (strain ATCC 35210 / DSM 4680 / CIP 102532 / B31) (Borrelia burgdorferi): BB_0247, dITP/XTP pyrophosphatase (O51263; by sequence model)
- Borreliella burgdorferi (strain ZS7) (Borrelia burgdorferi): BbuZS7_0252, dITP/XTP pyrophosphatase (B7J1H5; by sequence model)
- Bos taurus (Bovine): ITPA, Inosine triphosphate pyrophosphatase (Q2KIC5; physiological direction left-to-right; by sequence model)
- Bradyrhizobium diazoefficiens (strain JCM 10833 / BCRC 13528 / IAM 13628 / NBRC 14792 / USDA 110): bll0673, dITP/XTP pyrophosphatase (Q89WK5; by sequence model)
- Bradyrhizobium sp. (strain BTAi1 / ATCC BAA-1182): BBta_0185, dITP/XTP pyrophosphatase (A5E8I8; by sequence model)
- Brucella melitensis biotype 1 (strain ATCC 23456 / CCUG 17765 / NCTC 10094 / 16M): BMEI1772, dITP/XTP pyrophosphatase (P64305; by sequence model)
- Brucella suis biovar 1 (strain 1330): BR0175, dITP/XTP pyrophosphatase (P64306; by sequence model)
- Burkholderia mallei (strain ATCC 23344): BMA2099, dITP/XTP pyrophosphatase (Q62HZ7; by sequence model)
- Burkholderia pseudomallei (strain K96243): BPSL2566, dITP/XTP pyrophosphatase (Q63RV4; by sequence model)
- Caenorhabditis briggsae: hap-1, Inosine triphosphate pyrophosphatase (A8XZP2; physiological direction left-to-right; by sequence model)
- Caenorhabditis elegans: hap-1, Inosine triphosphate pyrophosphatase (Q9GYG4; physiological direction left-to-right; by sequence model)
- Caldanaerobacter subterraneus subsp. tengcongensis (strain DSM 15242 / JCM 11007 / NBRC 100824 / MB4) (Thermoanaerobacter tengcongensis): TTE0620, dITP/XTP pyrophosphatase (Q8RC29; by sequence model)
- Campylobacter concisus (strain 13826): Ccon26_02910, dITP/XTP pyrophosphatase (A7ZBP3; by sequence model)
- Campylobacter fetus subsp. fetus (strain 82-40): CFF8240_0274, dITP/XTP pyrophosphatase (A0RMP5; by sequence model)
- Campylobacter hominis (strain ATCC BAA-381 / DSM 21671 / CCUG 45161 / LMG 19568 / NCTC 13146 / CH001A): CHAB381_0009, dITP/XTP pyrophosphatase (A7HZE0; by sequence model)
- Campylobacter jejuni (strain RM1221): CJE1566, dITP/XTP pyrophosphatase (Q5HT36; by sequence model)
- Campylobacter jejuni subsp. doylei (strain ATCC BAA-1458 / RM4099 / 269.97): JJD26997_0276, dITP/XTP pyrophosphatase (A7H1W5; by sequence model)
- Campylobacter jejuni subsp. jejuni serotype O:2 (strain ATCC 700819 / NCTC 11168): Cj1374c, dITP/XTP pyrophosphatase (Q9PMS6; by sequence model)
- Campylobacter jejuni subsp. jejuni serotype O:23/36 (strain 81-176): CJJ81176_1377, dITP/XTP pyrophosphatase (A1W0Z2; by sequence model)
- Campylobacter jejuni subsp. jejuni serotype O:6 (strain 81116 / NCTC 11828): C8J_1293, dITP/XTP pyrophosphatase (A8FN54; by sequence model)
- Candida albicans (strain SC5314 / ATCC MYA-2876) (Yeast): HAM1, Inosine triphosphate pyrophosphatase (Q59N80; physiological direction left-to-right; by sequence model)
- Candida albicans (strain WO-1) (Yeast): HAM1, Inosine triphosphate pyrophosphatase (C4YRQ5; physiological direction left-to-right; by sequence model)
- Candida glabrata (strain ATCC 2001 / BCRC 20586 / JCM 3761 / NBRC 0622 / NRRL Y-65 / CBS 138) (Yeast) (Nakaseomyces glabratus): HAM1, Inosine triphosphate pyrophosphatase (Q6FUV2; physiological direction left-to-right; by sequence model)
- Caulobacter vibrioides (strain ATCC 19089 / CIP 103742 / CB 15) (Caulobacter crescentus): CC_0146, dITP/XTP pyrophosphatase (Q9ABS4; by sequence model)
- Chaetomium globosum (strain ATCC 6205 / CBS 148.51 / DSM 1962 / NBRC 6347 / NRRL 1970) (Soil fungus): CHGG_07793, Inosine triphosphate pyrophosphatase (Q2GW61; physiological direction left-to-right; by sequence model)
- Chlamydia abortus (strain DSM 27085 / S26/3) (Chlamydophila abortus): CAB952, dITP/XTP pyrophosphatase (Q5L4Q6; by sequence model)
- Chlamydia caviae (strain ATCC VR-813 / DSM 19441 / 03DC25 / GPIC) (Chlamydophila caviae): CCA_00982, dITP/XTP pyrophosphatase (Q821F9; by sequence model)
- Chlamydia felis (strain Fe/C-56) (Chlamydophila felis): CF0031, dITP/XTP pyrophosphatase (Q256I5; by sequence model)
- Chlamydia muridarum (strain MoPn / Nigg): TC_0895, dITP/XTP pyrophosphatase (Q9PJD4; by sequence model)
- Chlamydia pneumoniae (Chlamydophila pneumoniae): CPn_0775, dITP/XTP pyrophosphatase (Q9Z7D1; by sequence model)
- Chlamydia trachomatis serovar A (strain ATCC VR-571B / DSM 19440 / HAR-13): CTA_0658, dITP/XTP pyrophosphatase (Q3KL90; by sequence model)
- Chlamydia trachomatis serovar D (strain ATCC VR-885 / DSM 19411 / UW-3/Cx): CT_606, dITP/XTP pyrophosphatase (O84611; by sequence model)
- Chlamydia trachomatis serovar L2 (strain ATCC VR-902B / DSM 19102 / 434/Bu): CTL0869, dITP/XTP pyrophosphatase (B0B8I0; by sequence model)
- Chlamydia trachomatis serovar L2b (strain UCH-1/proctitis): CTLon_0863, dITP/XTP pyrophosphatase (B0BA59; by sequence model)
- Chlorobaculum tepidum (strain ATCC 49652 / DSM 12025 / NBRC 103806 / TLS) (Chlorobium tepidum): CT0330, dITP/XTP pyrophosphatase (Q8KFJ6; by sequence model)
- Christiangramia forsetii (strain DSM 17595 / CGMCC 1.15422 / KT0803) (Gramella forsetii): GFO_1100, dITP/XTP pyrophosphatase (A0M0C9; by sequence model)
- Chromobacterium violaceum (strain ATCC 12472 / DSM 30191 / JCM 1249 / CCUG 213 / NBRC 12614 / NCIMB 9131 / NCTC 9757 / MK): CV_0926, dITP/XTP pyrophosphatase (Q7NZJ6; by sequence model)
- Ciona intestinalis (Transparent sea squirt) (Ascidia intestinalis): Inosine triphosphate pyrophosphatase (F6Y089; physiological direction left-to-right; by sequence model)
- Clostridium acetobutylicum (strain ATCC 824 / DSM 792 / JCM 1419 / IAM 19013 / LMG 5710 / NBRC 13948 / NRRL B-527 / VKM B-1787 / 2291 / W): CA_C2665, dITP/XTP pyrophosphatase (Q97FR2; by sequence model)
- Clostridium perfringens (strain 13 / Type A): CPE2253, dITP/XTP pyrophosphatase (Q8XI68; by sequence model)
- Clostridium tetani (strain Massachusetts / E88): CTC_02388, dITP/XTP pyrophosphatase (Q891I4; by sequence model)
- Colletotrichum graminicola (strain M1.001 / M2 / FGSC 10212) (Maize anthracnose fungus) (Glomerella graminicola): GLRG_03307, Inosine triphosphate pyrophosphatase (E3QBC5; physiological direction left-to-right; by sequence model)
- Coprinopsis cinerea (strain Okayama-7 / 130 / ATCC MYA-4618 / FGSC 9003) (Inky cap fungus) (Hormographiella aspergillata): CC1G_08181, Inosine triphosphate pyrophosphatase (A8NZ80; physiological direction left-to-right; by sequence model)
- Corynebacterium diphtheriae (strain ATCC 700971 / NCTC 13129 / Biotype gravis): DIP1850, dITP/XTP pyrophosphatase (Q6NFN7; by sequence model)
- Corynebacterium efficiens (strain DSM 44549 / YS-314 / AJ 12310 / JCM 11189 / NBRC 100395): CE2400, dITP/XTP pyrophosphatase (Q8FMU9; by sequence model)
- Corynebacterium glutamicum (strain ATCC 13032 / DSM 20300 / JCM 1318 / BCRC 11384 / CCUG 27702 / LMG 3730 / NBRC 12168 / NCIMB 10025 / NRRL B-2784 / 534): Cgl2500, dITP/XTP pyrophosphatase (Q8NMR5; by sequence model)
- Corynebacterium glutamicum (strain R): cgR_2413, dITP/XTP pyrophosphatase (A4QGQ5; by sequence model)
- Corynebacterium jeikeium (strain K411): jk0499, dITP/XTP pyrophosphatase (Q4JX01; by sequence model)
- Corynebacterium urealyticum (strain ATCC 43042 / DSM 7109): cu1465, dITP/XTP pyrophosphatase (B1VGW8; by sequence model)
- Coxiella burnetii (strain RSA 493 / Nine Mile phase I): CBU_0043, dITP/XTP pyrophosphatase (Q83FA3; by sequence model)
- Cryptococcus deneoformans (strain JEC21 / ATCC MYA-565) (Cryptococcus neoformans var. neoformans serotype D): CNA03000, Inosine triphosphate pyrophosphatase (Q5KPF3; physiological direction left-to-right; by sequence model)
- Culex quinquefasciatus (Southern house mosquito) (Culex pungens): CPIJ019949, Inosine triphosphate pyrophosphatase (B0XL39; physiological direction left-to-right; by sequence model)
- Cutibacterium acnes (strain DSM 16379 / KPA171202) (Propionibacterium acnes): PPA1673, dITP/XTP pyrophosphatase (Q6A760; by sequence model)
- Danio rerio (Zebrafish) (Brachydanio rerio): itpa, Inosine triphosphate pyrophosphatase (A5WVX0; physiological direction left-to-right; by sequence model)
- Debaryomyces hansenii (strain ATCC 36239 / CBS 767 / BCRC 21394 / JCM 1990 / NBRC 0083 / IGC 2968) (Yeast) (Torulaspora hansenii): HAM1, Inosine triphosphate pyrophosphatase (Q6BIT7; physiological direction left-to-right; by sequence model)
- Deinococcus deserti (strain DSM 17065 / CIP 109153 / LMG 22923 / VCD115): Deide_19360, dITP/XTP pyrophosphatase (C1CXX6; by sequence model)
- Deinococcus geothermalis (strain DSM 11300 / CIP 105573 / AG-3a): Dgeo_2209, dITP/XTP pyrophosphatase (Q1IW81; by sequence model)
- Deinococcus radiodurans (strain ATCC 13939 / DSM 20539 / JCM 16871 / CCUG 27074 / LMG 4051 / NBRC 15346 / NCIMB 9279 / VKM B-1422 / R1): DR_0179, dITP/XTP pyrophosphatase (Q9RXX6; by sequence model)
- Delftia acidovorans (strain DSM 14801 / SPH-1): Daci_2032, dITP/XTP pyrophosphatase (A9BTA7; by sequence model)
- Desulforamulus reducens (strain ATCC BAA-1160 / DSM 100696 / MI-1) (Desulfotomaculum reducens): Dred_2683, dITP/XTP pyrophosphatase (A4J7Y6; by sequence model)
- Desulfotalea psychrophila (strain LSv54 / DSM 12343): DP0707, dITP/XTP pyrophosphatase (Q6AQD7; by sequence model)
- Dictyoglomus thermophilum (strain ATCC 35947 / DSM 3960 / H-6-12): DICTH_1222, dITP/XTP pyrophosphatase (B5YEU3; by sequence model)
- Dictyostelium discoideum (Social amoeba): itpa, Inosine triphosphate pyrophosphatase (Q54LQ6; physiological direction left-to-right; by sequence model)
- Drosophila melanogaster (Fruit fly): CG8891, Inosine triphosphate pyrophosphatase (Q9VMW7; physiological direction left-to-right; by sequence model)
- Elusimicrobium minutum (strain Pei191): Emin_1305, dITP/XTP pyrophosphatase (B2KEA9; by sequence model)
- Encephalitozoon cuniculi (strain GB-M1) (Microsporidian parasite): ECU04_1180, Inosine triphosphate pyrophosphatase (Q8SS24; physiological direction left-to-right; by sequence model)
- Encephalitozoon intestinalis (strain ATCC 50506) (Microsporidian parasite) (Septata intestinalis): Eint_041160, Inosine triphosphate pyrophosphatase (E0S6S0; physiological direction left-to-right; by similarity)
- Eremothecium gossypii (strain ATCC 10895 / CBS 109.51 / FGSC 9923 / NRRL Y-1056) (Yeast) (Ashbya gossypii): HAM1, Inosine triphosphate pyrophosphatase (Q752Z9; physiological direction left-to-right; by sequence model)
- Erwinia tasmaniensis (strain DSM 17950 / CFBP 7177 / CIP 109463 / NCPPB 4357 / Et1/99): ETA_28410, dITP/XTP pyrophosphatase (B2VEZ3; by sequence model)
- Escherichia coli O157:H7: rdgB, dITP/XTP pyrophosphatase (Q8XCU5; by sequence model)
- Escherichia coli O6:H1 (strain CFT073 / ATCC 700928 / UPEC): rdgB, dITP/XTP pyrophosphatase (Q8FE27; by sequence model)
- Exiguobacterium artemiae (strain DSM 17290 / CCUG 55495 / CIP 109462 / JCM 13490 / 255-15) (Exiguobacterium sibiricum): Exig_2151, dITP/XTP pyrophosphatase (B1YJW5; by sequence model)
- Exiguobacterium sp. (strain ATCC BAA-1283 / AT1b): EAT1b_2634, dITP/XTP pyrophosphatase (C4L4I7; by sequence model)
- Flavobacterium johnsoniae (strain ATCC 17061 / DSM 2064 / JCM 8514 / BCRC 14874 / CCUG 350202 / NBRC 14942 / NCIMB 11054 / UW101) (Cytophaga johnsonae): Fjoh_2403, dITP/XTP pyrophosphatase (A5FH89; by sequence model)
- Flavobacterium psychrophilum (strain ATCC 49511 / DSM 21280 / CIP 103535 / JIP02/86): FP1819, dITP/XTP pyrophosphatase (A6H0L2; by sequence model)
- Francisella tularensis subsp. tularensis (strain SCHU S4 / Schu 4): FTT_1560, dITP/XTP pyrophosphatase (Q5NEQ9; by sequence model)
- Frankia alni (strain DSM 45986 / CECT 9034 / ACN14a): FRAAL1502, dITP/XTP pyrophosphatase (Q0RQL6; by sequence model)
- Fusarium vanettenii (strain ATCC MYA-4622 / CBS 123669 / FGSC 9596 / NRRL 45880 / 77-13-4) (Fusarium solani subsp. pisi): NECHADRAFT_105230, Inosine triphosphate pyrophosphatase (C7YTE3; physiological direction left-to-right; by sequence model)
- Gallus gallus (Chicken): ITPA, Inosine triphosphate pyrophosphatase (F1NLH9; physiological direction left-to-right; by sequence model)
- Geobacillus kaustophilus (strain HTA426): GK2665, dITP/XTP pyrophosphatase (Q5KWI6; by sequence model)
- Geobacter sulfurreducens (strain ATCC 51573 / DSM 12127 / PCA): GSU1794, dITP/XTP pyrophosphatase (Q74C80; by sequence model)
- Giardia intestinalis (strain ATCC 50803 / WB clone C6) (Giardia lamblia): GL50803_7511, Inosine triphosphate pyrophosphatase (A8BKZ6; physiological direction left-to-right; by sequence model)
- Gloeobacter violaceus (strain ATCC 29082 / PCC 7421): glr0532, dITP/XTP pyrophosphatase (Q7NN81; by sequence model)
- Gluconobacter oxydans (strain 621H) (Gluconobacter suboxydans): GOX1281, dITP/XTP pyrophosphatase (Q5FRF4; by sequence model)
- Haemophilus ducreyi (strain 35000HP / ATCC 700724): HD_1348, dITP/XTP pyrophosphatase (Q7VLS3; by sequence model)
- Haemophilus influenzae (strain ATCC 51907 / DSM 11121 / KW20 / Rd): HI_0260, dITP/XTP pyrophosphatase (P44598; by sequence model)
- Halalkalibacterium halodurans (strain ATCC BAA-125 / DSM 18197 / FERM 7344 / JCM 9153 / C-125) (Bacillus halodurans): BH3067, dITP/XTP pyrophosphatase (Q9K8D9; by sequence model)
- Halorhodospira halophila (strain DSM 244 / SL1) (Ectothiorhodospira halophila (strain DSM 244 / SL1)): Hhal_0972, dITP/XTP pyrophosphatase (A1WVN6; by sequence model)
- Helicobacter hepaticus (strain ATCC 51449 / 3B1): HH_1835, dITP/XTP pyrophosphatase (Q7VF43; by sequence model)
- Hydrogenobaculum sp. (strain Y04AAS1): HY04AAS1_0843, dITP/XTP pyrophosphatase (B4U8R9; by sequence model)
- Hyperthermus butylicus (strain DSM 5456 / JCM 9403 / PLM1-5): Hbut_0432, dITP/XTP pyrophosphatase (A2BJY7; by sequence model)
- Idiomarina loihiensis (strain ATCC BAA-735 / DSM 15497 / L2-TR): IL1979, dITP/XTP pyrophosphatase (Q5QY51; by sequence model)
- Ignicoccus hospitalis (strain KIN4/I / DSM 18386 / JCM 14125): Igni_0179, dITP/XTP pyrophosphatase (A8A8W1; by sequence model)
- Kluyveromyces lactis (strain ATCC 8585 / CBS 2359 / DSM 70799 / NBRC 1267 / NRRL Y-1140 / WM37) (Yeast) (Candida sphaerica): HAM1, Inosine triphosphate pyrophosphatase (Q6CV82; physiological direction left-to-right; by sequence model)
- Korarchaeum cryptofilum (strain OPF8): Kcr_1420, dITP/XTP pyrophosphatase (B1L6T7; by sequence model)
- Lactiplantibacillus plantarum (strain ATCC BAA-793 / NCIMB 8826 / WCFS1) (Lactobacillus plantarum): lp_2267, dITP/XTP pyrophosphatase (Q88V20; by sequence model)
- Lactobacillus acidophilus (strain ATCC 700396 / NCK56 / N2 / NCFM): LBA0426, dITP/XTP pyrophosphatase (Q5FLV7; by sequence model)
- Lactobacillus johnsonii (strain CNCM I-12250 / La1 / NCC 533): LJ_0483, dITP/XTP pyrophosphatase (Q74KU4; by sequence model)
- Lactococcus lactis subsp. lactis (strain IL1403) (Streptococcus lactis): ynbD, dITP/XTP pyrophosphatase (Q9CG29; by sequence model)
- Legionella pneumophila (strain Lens): lpl2404, dITP/XTP pyrophosphatase (Q5WTW9; by sequence model)
- Legionella pneumophila (strain Paris): lpp2548, dITP/XTP pyrophosphatase (Q5X245; by sequence model)
